Organisms with evidence: Nonlabens ulvanivorans
Source: MetaCyc
The source copy stores no step order; order and directions below are inferred from shared metabolites.

Steps:
1. ulvan => 4-deoxy-L-threo-hex-4-enopyranosiduronate-α-L-rhamnopyranose 3-sulfate (EC 4.2.2.-)
   enzyme: ulvan lyase [Nonlabens ulvanivorans], encoded by IL45_01510
2. 4-deoxy-L-threo-hex-4-enopyranosiduronate-α-L-rhamnopyranose 3-sulfate + H2O => 4-deoxy-L-threo-hex-4-enopyranuronate + α-L-rhamnopyranose 3-sulfate (EC 3.2.1.-)
   enzyme: oligo-ulvan β-glucuronyl hydrolase [Nonlabens ulvanivorans], encoded by IL45_01505

Genes (2): IL45_01510, IL45_01505

Pathway name: ulvan degradation

Identifier: PWY-7647
Pathway class: Polysaccharide Degradation
Expected taxonomic range: Bacteria
